MNXR139956: gentamicin 2''-nucleotidyltransferase

Reaction: diphosphate (MNXM11) + a 2-nucleotidylgentamicin (MNXM731181) = a nucleoside triphosphate (MNXM729014) + a gentamicin (MNXM730663)
Mass and charge balanced.
Compounds:
- diphosphate (MNXM11; chebi:33019), HO7P2, charge -3, SMILES [H]OP(=O)([O-])OP(=O)([O-])[O-]
- a 2-nucleotidylgentamicin (MNXM731181; metacycM:2-NUCLEOTIDYLGENTAMICIN), C22H34N2O11P*8, charge 1, SMILES [*]C[C@H]1O[C@H](O[C@H]2[C@H](OP(=O)([O-])OC[C@H]3O[C@@H]([*])[C@H]([*])[C@@H]3O)[C@@H](O[C@H]3OC[C@@H]([*])[C@H]([*])[C@H]3O)[C@H]([NH3+])C[C@@H]2[NH3+])[C@H]([*])[C@@H]([*])[C@@H]1[*]
- a nucleoside triphosphate (MNXM729014; metacycM:Nucleoside-Triphosphates), C5H7O12P3*2, charge -4, SMILES [*][C@@H]1[C@H](O)[C@@H](COP(=O)([O-])OP(=O)([O-])OP(=O)([O-])[O-])O[C@H]1[*]
- a gentamicin (MNXM730663; metacycM:Gentamycins), C17H28N2O6*6, charge 2, SMILES [*]C[C@H]1O[C@H](O[C@H]2[C@H](O)[C@@H](O[C@H]3OC[C@@H]([*])[C@H]([*])[C@H]3O)[C@H]([NH3+])C[C@@H]2[NH3+])[C@H]([*])[C@@H]([*])[C@@H]1[*]
EC numbers: 2.7.7.46 (gentamicin 2''-nucleotidyltransferase)

The same reaction in each source database:
- MetaCyc 2.7.7.46-RXN: a gentamicin + a nucleoside triphosphate = a 2-nucleotidylgentamicin + diphosphate
